Organism: not recorded
EC: 1.14.13.-

Reactions catalysed:
Hydrogen Ion + NADH + Oxygen + 3-(3-Hydroxyphenyl)propanoic acid => 3-(2,3-dihydroxyphenyl)propanoate + Water + NAD

Enzyme or complex: 3-(3-hydroxy-phenyl)propionate/3-hydroxycinnamic acid hydroxylase (3-(3-hydroxy-phenyl)propionate hydroxylase, mhpA, UniProt A0A0A8RRE2)